MNXR180231: Transport of 3-Hydroxyanthranilate

Reaction: 3-hydroxyanthranilate [side 1] = 3-hydroxyanthranilate [side 2]
Mass and charge balanced. Transport between compartments.
Compounds:
- 3-hydroxyanthranilate (MNXM1108156; chebi:36559), C7H6NO3, charge -1, SMILES NC1=C(C(=O)[O-])C=CC=C1O

The same reaction in each source database:
- BiGG 3ANTHRNtr (Transport of 3-Hydroxyanthranilate): 3 Hydroxyanthranilate C7H7NO3 [cytosol] = 3 Hydroxyanthranilate C7H7NO3 [extracellular]
- BiGG EX_3hanthrn_e (Exchange): 3 Hydroxyanthranilate C7H7NO3 [model boundary] = 3 Hydroxyanthranilate C7H7NO3 [extracellular]
- ModelSEED rxn32916 (TR_met175_c_m): 3-Hydroxyanthranilate [inside] = 3-Hydroxyanthranilate [outside]
- ModelSEED rxn32918 (TR_met175_c_p): 3-Hydroxyanthranilate [inside] = 3-Hydroxyanthranilate [outside]
- VMH 3ANTHRNtr: 3-hydroxyanthranilate [extracellular] => 3-hydroxyanthranilate [cytosol]
